Text mining of the figure suggests these Homo sapiens genes: FAS, TRADD, FADD, BID, BAX

Caption: Biogenesis of hepatocyte apoptosis bodies. 1. The interaction between death ligands and their corresponding death receptors initiates the extrinsic apoptotic pathway. 2. The formation of a death-inducing signaling complex occurs when death domains, death effector domains, and procaspases 8 and 10 come together. The continuous transmission of death signals resulting from ligand-receptor interactions increases the concentration of procaspase 8, ultimately leading to its autocleavage. 3. Once active, caspase 8 cleaves Bid into tBid, 4. which in turn activates Bax and Bak, prompting the permeabilization of the mitochondrial outer membrane. Bax and Bak are also activated by intrinsic apoptotic signals detected by BH3-only proteins. 5. The release of mitochondrial intermembrane proteins, such as cytochrome c, interacts with apoptotic protease-activating factor 1 to form an apoptosome, thus initiating the activation of caspase 9. 6. Active caspase 9 subsequently activates caspases 3 and 7, leading to 7. membrane blebbing, organelle sequestration, nuclear fragmentation, and the contraction of actin and myosin, resulting in 8. the formation of ApopBDs
Paper: Hepatocyte-Derived Apoptotic Bodies as Pathological Intercellular Messengers in the Liver. Moses New-Aaron, et al. Biomolecules. 2026 Feb;16(2). PMC12938111, F1
Pathway figure: Biogenesis of hepatocyte apoptosis bodies
